Organism: Bos taurus
Type: enzyme
EC: 4.1.3.3
General function: Amino acid transport and metabolism
Specific function: Catalyzes the cleavage of N-acetylneuraminic acid (sialic acid) to form pyruvate and N-acetylmannosamine via a Schiff base intermediate. It prevents sialic acids from being recycled and returning to the cell surface. Involved in the N-glycolylneuraminic acid (Neu5Gc) degradation pathway (By similarity).

## Reactions
N-Acetylneuraminic acid => N-Acetyl-D-mannosamine + Pyruvic acid

## Pathways
Amino Sugar Metabolism (SMP0087175); Amino-sugar metabolism; N-acetylneuraminate degradation

## Associated metabolites
N-Acetylneuraminic acid; Pyruvic acid; N-Acetylmannosamine; N-Acetyl-D-mannosamine

Protein: N-acetylneuraminate lyase (gene NPL, UniProt Q29RY9, BMDBP00109)